A compound

[Properties]
Formula: C8H16NO5P
Exact mass: 237.0766
Mol weight: 237.19

[Classification]
Pesticides > Pesticides > Insecticides > Organophosphorus insecticides

This compound is Dicrotophos.
KEGG compound C18656

[Cross-references]
CAS: 141-66-2
PubChem: 124489330
